Extracellular exchange in Escherichia coli ATCC 8739
Subsystem of iEC1349_Crooks, a genome-scale metabolic model of Escherichia coli ATCC 8739. It holds 336 reactions.
The model file names no subsystems; reactions are grouped by the subsystem or pathway that their identifiers have in BiGG, VMH, KEGG or MetaCyc, so a group may be only a fragment of its pathway.

Boundary reactions, extracellular space, leaves the system: S-Methyl-L-methionine; D-Mannitol; Methanesulfonate; Nitrous oxide; Nicotinate; NMN; Nitric oxide; Nitrite; Nitrate; Doxorubicin; Acetate; Acetoacetate; Acetaldehyde; N-Acetyl-D-galactosamine; DTMP; DUMP; N-Acetyl-D-galactosamine 1-phosphate; Deoxyuridine; N-Acetyl-D-glucosamine; N-Acetyl-D-glucosamine 1-phosphate; (enterobacterial common antigen)x4 core oligosaccharide lipid A; N-Acetyl-D-mannosamine; N-Acetylmuramate; Phosphoethanolamine KDO(2)-lipid (A); N-Acetylneuraminate; 4-Amino-4-deoxy-L-arabinose modified core oligosaccharide lipid A; Enterochelin; O-Acetyl-L-serine; Ethanolamine; Adenine; Adenosine; Adenosylcobalamin; Silver; Agmatine; 2-Oxoglutarate; Beta-Alanine; D-Alanine; L-Alanine; D-Alanyl-D-alanine; (R)-Propane-1,2-diol; D-Allose; Ethanesulfonate; Allantoin; (S)-Propane-1,2-diol; 1,4-alpha-D-glucan; AMP; 1,5-Diaminopentane; Ethanol; 2',3'-Cyclic AMP; N-Acetyl-D-glucosamine(anhydrous)N-Acetylmuramic acid; L-Arabinose; D-Fructose 6-phosphate; Arbutin; Aerobactin minus Fe3; 2',3'-Cyclic CMP; 2',3'-Cyclic GMP; 2',3'-Cyclic UMP; 2,3-diaminopropionate; Meso-2,6-Diaminoheptanedioate; 2-Dehydro-3-deoxy-D-gluconate; 3,4-Dihydroxyphenylacetaldehyde; 3 AMP; Aerobactin; L-Arginine; L-Ascorbate; L-Asparagine; Arsenite; L-Aspartate; Biotin; 3 CMP; Guanosine 3 phosphate; Butyrate (n-C4:0); 3-hydroxycinnamic acid; Butanesulfonate; Formaldehyde; Cobinamide; 3-Hydroxypropanoate; 3-(3-hydroxy-phenyl)propionate; 3 UMP; Cadmium; 4-Aminobutanoate; Cys Gly; Choline; 4-Hydroxyphenylacetaldehyde; 5-Dehydro-D-gluconate; N,N'-diacetylchitobiose; Citrate; 5-Methylthio-D-ribose; L-alanine-D-glutamate; L-alanine-D-glutamate-meso-2,6-diaminoheptanedioate; L-alanine-D-glutamate-meso-2,6-diaminoheptanedioate-D-alanine; L-alanine-L-glutamate; Chloramphenicol; CMP; Fe(III)dicitrate; Core oligosaccharide lipid A; Core oligosaccharide lipid A diphosphate; Ferric 2,3-dihydroxybenzoylserine; Coprogen; Coprogen unloaded (no Fe(III)); L-Carnitine; Mercury charged 2; L-Histidine; D-Carnitine; Fe(III)hydroxamate; Cytosine; Cu+; L-Homoserine; Hexanoate (n-C6:0); Hypoxanthine; L-Idonate; Fe(III)hydoxamate, unloaded; L-Isoleucine; Hydrogen cyanide; Cyanate; IMP; Ferrichrome; Indole; Myo-Inositol; Inosine; D-Cysteine; L-Cysteine; Cytidine; Deoxyadenosine; DAMP; Decanoate (n-C10:0); DCMP; Isethionic acid; KDO(2)-lipid IV(A); D-Lactate; L-Lactate; Deoxycytidine; Dodecanoate (n-C12:0); DGMP; Lactose; Deoxyguanosine; L-Leucine; Ferrichrome minus Fe(III); KDO(2)-lipid (A); Cold adapted KDO(2)-lipid (A); Dihydroxyacetone; DIMP C10H12N4O7P; Deoxyinosine; Lipoate; Fe-enterobactin; L-Lysine; Dimethyl sulfide; Generic ferrioxamine-Fe-III; Dimethyl sulfoxide; Ferroxamine minus Fe(3).

Boundary reactions, extracellular space, leaves the system: Dopamine; Formate; L-Lyxose; D-Fructose; D-Malate; Fructoselysine; L-Malate; D-Fructuronate; Maltose; Maltohexaose; Maltopentaose; Maltotriose; Maltotetraose; L-Fucose; D-Mannose; D-Mannose 6-phosphate; 2(alpha-D-Mannosyl)-D-glycerate; Melibiose; Novobiocin; (O16 antigen)x4 core oligosaccharide lipid A; Superoxide anion; Octadecanoate (n-C18:0); Methanol; D-Methionine; Octadecenoate (n-C18:1); Fumarate; Octanoate (n-C8:0); Ornithine; L-Methionine; L-methionine-R-sulfoxide; L-Methionine Sulfoxide; Orotate; Fusidic acid; Phenylacetaldehyde; Phenethylamine; L-Phenylalanine; Minocycline; Myo-Inositol hexakisphosphate; Protoheme; D-Glucose 1-phosphate; (R)-Pantothenate; Sn-Glycero-3-phosphocholine; Propionate (n-C3:0); Propanal; Phenylpropanoate; Phosphonate; L-Proline; L-Prolinylglycine; L-Xylulose; Psicoselysine; O-Phospho-L-serine; Sn-Glycero-3-phosphoethanolamine; Putrescine; Pyridoxamine; Pyridoxal; Pyridoxine; Glycerophosphoglycerol; Pyruvate; Quinate; Alpha-D-Ribose 5-phosphate; Sn-Glycero-3-phospho-1-inositol; Rifampin; D-Ribose; L-Rhamnose; D-Sorbitol; D-Serine; L-Serine; Shikimate; Glycerophosphoserine; Sulfur dioxide; Sulfite; D-Glucose 6-phosphate; Spermidine; D-Galactose; Succinate; Sucrose; Beta D-Galactose; Sulfoacetate; D-tartrate; L-tartrate; Taurine; Thiocyanate; Thiamin; L-Threonine; L-Threonine O-3-phosphate; Thymine; Alpha-D-Galactose 1-phosphate; Thymidine; Trimethylamine; Trimethylamine N-oxide; D-Galactarate; Trehalose; L-Tryptophan; Thiosulfate; Tetradecanoate (n-C14:0); D-Galactonate; Tetradecenoate (n-C14:1); Tetracycline; L-Galactonate; Tyramine; L-Tyrosine; Phosphotyrosine; UDP-N-acetyl-D-glucosamine; UDP-N-acetyl-D-galactosamine; UDPglucose; Galactitol; UDPgalactose; UDP-D-glucuronate; UMP; Uracil; Urea; Uridine; D-Galacturonate; L-Valine; Xanthine; D-Glucosamine; Xanthosine 5'-phosphate; Xanthosine; D-Glucosamine 6-phosphate; D-Xylose; Gamma-butyrobetaine; GDP; D-Gluconate; D-Glucarate; D-Glucuronate; D-Glucuronate 1-phosphate; L-Glutamine; L-Glutamate; Glycine; D-Glyceraldehyde; Glycine betaine; Glycerol; (R)-Glycerate; Glycerol 2-phosphate; Glycerol 3-phosphate; Glycolate; GMP; Guanosine; Oxidized glutathione; Reduced glutathione; GTP; Guanine; Hydrogen; Hydrogen peroxide; Hydrogen sulfide; Hepta-acylated core oligosaccharide lipid A (E. coli); Hepta-acylated KDO(2)-lipid (A); Hexadecanoate (n-C16:0); Hexadecenoate (n-C16:1); 3 Hydroxyphenylacetic acid.

Boundary reactions, extracellular space, leaves the system: 3 Nitrotyramine; 4 Hydroxyphenylacetic acid; 6 Aminopenicillanic acid; Cellobiose; D Galactosamine; 2 3 2'3' Tetrakis beta hydroxymyristoyl D glucosaminyl 1 6 beta D glucosamine 1 4' bisphosphate; D Arabinose; O6 antigen x4 core oligosaccharide lipid A; Penicillin G; Raffinose; Salicin.

Boundary reactions, extracellular space, both ways: Manganese; Molybdate; Sodium; Ammonium; Nickel; Calcium; Cob(I)alamin; Fe2+; Iron (Fe3+); Chloride; CO2; Co2+; Copper; Potassium; O2; Magnesium; Phosphate; Zinc; Selenate; Selenite; Sulfate; Tungstate; D-Glucose; H+; H2O.